# (-)-aceclidine
Type: synthetic organic

Targets:
1. M1 receptor [CHRM1] (agonist, partial agonist; pEC50 5.0; human; PMID 8968358)
2. M2 receptor [CHRM2] (agonist, partial agonist; pEC50 5.6-5.7; human; PMID 8968358, 17392404)
3. M3 receptor [CHRM3] (agonist, partial agonist; pEC50 5.1; human; PMID 8968358)
4. M4 receptor [CHRM4] (agonist, partial agonist; pEC50 4.8; human; PMID 8968358)
5. M5 receptor [CHRM5] (agonist, partial agonist; pEC50 5.1; human; PMID 8968358)